Compound: cis-1,2-Dihydroxy-1,2-dihydro-7-methylnaphthalene
KEGG compound C14102

Properties
- Formula: C11H12O2
- Exact mass: 176.0837
- Mol weight: 176.21

Reactions
- 2-Methylnaphthalene + Oxygen + NADH + H+ <=> cis-1,2-Dihydroxy-1,2-dihydro-7-methylnaphthalene + NAD+ (R06937, EC 1.14.12.12)
- cis-1,2-Dihydroxy-1,2-dihydro-7-methylnaphthalene <=> 4-Methylsalicylate (R06938)

Pathways
- Naphthalene degradation (map00626)
- Microbial metabolism in diverse environments (map01120)

Cross-references
- CAS: 127926-10-7
- PubChem: 854338
- ChEBI: 23267
- NIKKAJI: J702.306E
